Curated chemical-gene interactions, Comparative Toxicogenomics Database (part 7 of 72)
Organism: Homo sapiens

- [Air Pollutants results in increased abundance of the compound] which results in decreased expression of B3GALT6 mRNA (PMID 37586242)
- [Air Pollutants results in increased abundance of the compound] which results in decreased expression of B3GLCT mRNA (PMID 37586242)
- [Air Pollutants results in increased abundance of the compound] which results in increased expression of B3GNT3 mRNA (PMID 38156290)
- [Air Pollutants results in increased abundance of the compound] which results in decreased expression of B3GNT4 mRNA (PMID 38156290)
- [Air Pollutants results in increased abundance of the compound] which results in increased expression of B3GNT7 mRNA (PMID 37586242)
- 2-methyl-2H-pyrazole-3-carboxylic acid (2-methyl-4-o-tolylazophenyl)amide inhibits the reaction [the compound results in decreased expression of B4GALNT2 mRNA] (PMID 28655636)
- [Air Pollutants results in increased abundance of the compound] which results in increased expression of B4GALNT3 mRNA (PMID 37586242)
- [Air Pollutants results in increased abundance of the compound analog] which results in decreased expression of B4GALNT4 mRNA (PMID 38156290)
- [Air Pollutants results in increased abundance of the compound] which results in decreased expression of B4GALNT4 mRNA (PMID 38156290)
- [Air Pollutants results in increased abundance of the compound] which results in increased expression of B4GALNT4 mRNA (PMID 37586242)
- [Air Pollutants results in increased abundance of the compound analog] which results in decreased expression of B4GALT1 mRNA (PMID 38156290)
- [Air Pollutants results in increased abundance of the compound] which results in decreased expression of B4GALT1 mRNA (PMID 38156290)
- [Air Pollutants results in increased abundance of the compound] which results in increased expression of B4GALT1 mRNA (PMID 37586242)
- [Air Pollutants results in increased abundance of the compound analog] which results in decreased expression of B4GALT5 mRNA (PMID 38156290)
- [Air Pollutants results in increased abundance of the compound] which results in decreased expression of B4GALT5 mRNA (PMID 38156290)
- [[Gasoline co-treated with 1-Butanol] results in increased abundance of [the compound co-treated with Polycyclic Aromatic Hydrocarbons]] which results in increased expression of B4GALT5 mRNA (PMID 29432896)
- [[Gasoline co-treated with isobutyl alcohol] results in increased abundance of [the compound co-treated with Polycyclic Aromatic Hydrocarbons]] which results in increased expression of B4GALT5 mRNA (PMID 29432896)
- [Gasoline results in increased abundance of [the compound co-treated with Polycyclic Aromatic Hydrocarbons]] which results in increased expression of B4GALT5 mRNA (PMID 29432896)
- oxidized-L-alpha-1-palmitoyl-2-arachidonoyl-sn-glycero-3-phosphorylcholine promotes the reaction [the compound affects the expression of B4GALT5 mRNA] (PMID 17655762)
- the compound promotes the reaction [oxidized-L-alpha-1-palmitoyl-2-arachidonoyl-sn-glycero-3-phosphorylcholine affects the expression of B4GALT5 mRNA] (PMID 17655762)
- [Air Pollutants results in increased abundance of the compound] which results in decreased expression of B4GAT1 mRNA (PMID 37586242, 38156290)
- [Air Pollutants results in increased abundance of the compound] which results in decreased expression of B9D2 mRNA (PMID 38156290)
- [Air Pollutants results in increased abundance of the compound] which results in decreased expression of BABAM1 mRNA (PMID 37586242)
- [Air Pollutants results in increased abundance of the compound] which results in increased expression of BACE1 mRNA (PMID 38156290)
- [Air Pollutants results in increased abundance of the compound] which results in decreased expression of BACE2 mRNA (PMID 37586242)
- [Vehicle Emissions results in increased abundance of the compound] which results in increased expression of BACH2 mRNA (PMID 36877189)
- [Air Pollutants results in increased abundance of the compound analog] which results in decreased expression of BAD mRNA (PMID 38156290)
- [Vehicle Emissions results in increased abundance of the compound] which results in increased expression of BAD protein (PMID 28013216)
- [Air Pollutants results in increased abundance of the compound] which results in decreased expression of BAG3 mRNA (PMID 37586242)
- oxidized-L-alpha-1-palmitoyl-2-arachidonoyl-sn-glycero-3-phosphorylcholine promotes the reaction [the compound affects the expression of BAG3 mRNA] (PMID 17655762)
- the compound promotes the reaction [oxidized-L-alpha-1-palmitoyl-2-arachidonoyl-sn-glycero-3-phosphorylcholine affects the expression of BAG3 mRNA] (PMID 17655762)
- 2-methyl-2H-pyrazole-3-carboxylic acid (2-methyl-4-o-tolylazophenyl)amide inhibits the reaction [the compound results in decreased expression of BAG5 mRNA] (PMID 28655636)
- [Air Pollutants results in increased abundance of the compound] which results in decreased expression of BAG5 mRNA (PMID 37586242)
- [Vehicle Emissions results in increased abundance of the compound] which results in increased expression of BAHCC1 mRNA (PMID 36877189)
- [[Gasoline co-treated with 1-Butanol] results in increased abundance of [the compound co-treated with Polycyclic Aromatic Hydrocarbons]] which results in increased expression of BAIAP2 mRNA (PMID 29432896)
- [[Gasoline co-treated with Ethanol] results in increased abundance of [the compound co-treated with Polycyclic Aromatic Hydrocarbons]] which results in increased expression of BAIAP2 mRNA (PMID 29432896)
- [Air Pollutants results in increased abundance of the compound] which results in decreased expression of BAIAP2-DT mRNA (PMID 38156290)
- the compound promotes the reaction [BAK1 protein binds to BCL2L1 protein] (PMID 28189646)
- [Air Pollutants results in increased abundance of the compound] which results in increased expression of BANF1 mRNA (PMID 37586242)
- [Air Pollutants results in increased abundance of the compound] which results in increased expression of BARX1 mRNA (PMID 37586242)
- [Air Pollutants results in increased abundance of the compound] which results in decreased expression of BASP1 mRNA (PMID 38156290)
- [Air Pollutants results in increased abundance of the compound] which results in increased expression of BASP1-AS1 mRNA (PMID 37586242)
- 3,7-dimethyl-1-propargylxanthine inhibits the reaction [Polydeoxyribonucleotides inhibits the reaction [the compound results in increased expression of BAX protein]] (PMID 32985769)
- [Air Pollutants results in increased abundance of the compound] which results in decreased expression of BAX mRNA (PMID 26419736)
- Calcimycin affects the reaction [[Air Pollutants results in increased abundance of the compound] which results in decreased expression of BAX mRNA] (PMID 26419736)
- hyperoside inhibits the reaction [the compound results in increased expression of BAX protein] (PMID 38848825)
- pifithrin inhibits the reaction [the compound affects the localization of BAX protein] (PMID 16946128)
- Polydeoxyribonucleotides inhibits the reaction [the compound results in increased expression of BAX protein] (PMID 32985769)
- [Polystyrenes results in increased abundance of the compound] which results in increased expression of BAX protein (PMID 31756791)
- [Vehicle Emissions results in increased abundance of the compound] which results in increased expression of BAX protein (PMID 28013216)
- [Air Pollutants results in increased abundance of the compound] which results in decreased expression of BAZ1A mRNA (PMID 37586242)
- [Vehicle Emissions results in increased abundance of the compound] which results in increased expression of BAZ2A mRNA (PMID 36877189)
- [Air Pollutants results in increased abundance of the compound analog] which results in increased expression of BBC3 mRNA (PMID 38156290)
- [Air Pollutants results in increased abundance of the compound] which results in increased expression of BBC3 mRNA (PMID 38156290)
- [Air Pollutants results in increased abundance of the compound] which results in decreased expression of BBLN mRNA (PMID 38156290)
- [Air Pollutants results in increased abundance of the compound] which results in decreased expression of BBOX1 mRNA (PMID 38156290)
- [Air Pollutants results in increased abundance of the compound] which results in decreased expression of BBS10 mRNA (PMID 37586242)
- [Air Pollutants results in increased abundance of the compound] which results in decreased expression of BBS4 mRNA (PMID 37586242)
- [Air Pollutants results in increased abundance of the compound] which results in decreased expression of BBS7 mRNA (PMID 37586242)
- [Vehicle Emissions results in increased abundance of the compound] which results in increased expression of BBS9 mRNA (PMID 36877189)
- [Air Pollutants results in increased abundance of the compound analog] which results in decreased expression of BCAM mRNA (PMID 38156290)
- [Air Pollutants results in increased abundance of the compound] which results in decreased expression of BCAM mRNA (PMID 38156290)
- [Air Pollutants results in increased abundance of the compound] which results in increased expression of BCAM mRNA (PMID 37586242)
- [Air Pollutants results in increased abundance of the compound] which results in decreased expression of BCAP29 mRNA (PMID 37586242)
- [Vehicle Emissions results in increased abundance of the compound] which results in decreased expression of BCAP29 mRNA (PMID 36877189)
- oxidized-L-alpha-1-palmitoyl-2-arachidonoyl-sn-glycero-3-phosphorylcholine promotes the reaction [the compound affects the expression of BCAP31 mRNA] (PMID 17655762)
- the compound promotes the reaction [oxidized-L-alpha-1-palmitoyl-2-arachidonoyl-sn-glycero-3-phosphorylcholine affects the expression of BCAP31 mRNA] (PMID 17655762)
- [[Gasoline co-treated with 1-Butanol] results in increased abundance of [the compound co-treated with Polycyclic Aromatic Hydrocarbons]] which results in increased expression of BCAR1 mRNA (PMID 29432896)
- [Vehicle Emissions results in increased abundance of the compound] which results in decreased expression of BCAR1 mRNA (PMID 36877189)
- [Air Pollutants results in increased abundance of the compound] which results in decreased expression of BCAR3 mRNA (PMID 37586242)
- [[Gasoline co-treated with isobutyl alcohol] results in increased abundance of [the compound co-treated with Polycyclic Aromatic Hydrocarbons]] which results in decreased expression of BCAR3 mRNA (PMID 29432896)
- [Air Pollutants results in increased abundance of the compound] which results in decreased expression of BCAS2 mRNA (PMID 37586242)
- [Vehicle Emissions results in increased abundance of the compound] which results in increased expression of BCAS3 mRNA (PMID 36877189)
- [Air Pollutants results in increased abundance of the compound analog] which results in increased expression of BCAT1 mRNA (PMID 38156290)
- [Air Pollutants results in increased abundance of the compound] which results in increased expression of BCAT1 mRNA (PMID 38156290)
- [Vehicle Emissions results in increased abundance of the compound] which results in increased expression of BCAT1 mRNA (PMID 36877189)
- [Air Pollutants results in increased abundance of the compound] which results in decreased expression of BCDIN3D mRNA (PMID 37586242)
- [Air Pollutants results in increased abundance of the compound] which results in decreased expression of BCHE mRNA (PMID 37586242)
- [[Gasoline co-treated with isobutyl alcohol] results in increased abundance of [the compound co-treated with Polycyclic Aromatic Hydrocarbons]] which results in decreased expression of BCKDK mRNA (PMID 29432896)
- [Air Pollutants results in increased abundance of the compound] which results in decreased expression of BCL10 mRNA (PMID 37586242)
- [Air Pollutants results in increased abundance of the compound analog] which results in decreased expression of BCL11A mRNA (PMID 38156290)
- [Air Pollutants results in increased abundance of the compound] which results in decreased expression of BCL11A mRNA (PMID 38156290)
- [Air Pollutants results in increased abundance of the compound] which results in increased expression of BCL11B mRNA (PMID 37586242)
- 3,7-dimethyl-1-propargylxanthine inhibits the reaction [Polydeoxyribonucleotides inhibits the reaction [the compound results in decreased expression of BCL2 protein]] (PMID 32985769)
- [Air Pollutants results in increased abundance of the compound analog] which results in increased expression of BCL2 mRNA (PMID 38156290)
- [Air Pollutants results in increased abundance of the compound] which results in increased expression of BCL2 mRNA (PMID 26419736, 38156290)
- Polydeoxyribonucleotides inhibits the reaction [the compound results in decreased expression of BCL2 protein] (PMID 32985769)
- [Vehicle Emissions results in increased abundance of the compound] which results in decreased expression of BCL2 protein (PMID 28013216)
- [Air Pollutants results in increased abundance of the compound] which results in decreased methylation of BCL2L1 gene (PMID 36442402)
- [Air Pollutants results in increased abundance of the compound] which results in increased expression of BCL2L1 mRNA (PMID 36442402, 37586242)
- [Air Pollutants results in increased abundance of the compound] which results in increased expression of BCL2L11 mRNA (PMID 37586242)
- hyperoside inhibits the reaction [the compound results in increased expression of BCL2L11 protein] (PMID 38848825)
- oxidized-L-alpha-1-palmitoyl-2-arachidonoyl-sn-glycero-3-phosphorylcholine promotes the reaction [the compound affects the expression of BCL2L13 mRNA] (PMID 17655762)
- the compound promotes the reaction [oxidized-L-alpha-1-palmitoyl-2-arachidonoyl-sn-glycero-3-phosphorylcholine affects the expression of BCL2L13 mRNA] (PMID 17655762)
- [Air Pollutants results in increased abundance of the compound analog] which results in increased expression of BCL2L2 mRNA (PMID 38156290)
- [Air Pollutants results in increased abundance of the compound] which results in increased expression of BCL2L2 mRNA (PMID 38156290)
- [Air Pollutants results in increased abundance of the compound analog] which results in increased expression of BCL3 mRNA (PMID 38156290)
- [Air Pollutants results in increased abundance of the compound] which results in decreased expression of BCL3 mRNA (PMID 38156290)
- [[Gasoline co-treated with 1-Butanol] results in increased abundance of [the compound co-treated with Polycyclic Aromatic Hydrocarbons]] which results in increased expression of BCL3 mRNA (PMID 29432896)
- [Gasoline results in increased abundance of [the compound co-treated with Polycyclic Aromatic Hydrocarbons]] which results in increased expression of BCL3 mRNA (PMID 29432896)
- [Air Pollutants results in increased abundance of the compound analog] which results in decreased expression of BCL6 mRNA (PMID 38156290)
- [Air Pollutants results in increased abundance of the compound] which results in decreased expression of BCL6 mRNA (PMID 38156290)
- [Air Pollutants results in increased abundance of the compound] which results in increased expression of BCL6 mRNA (PMID 37586242)
- [[Gasoline co-treated with Ethanol] results in increased abundance of [the compound co-treated with Polycyclic Aromatic Hydrocarbons]] which results in decreased expression of BCL6 mRNA (PMID 29432896)
- oxidized-L-alpha-1-palmitoyl-2-arachidonoyl-sn-glycero-3-phosphorylcholine promotes the reaction [the compound affects the expression of BCL6 mRNA] (PMID 17655762)
- the compound promotes the reaction [oxidized-L-alpha-1-palmitoyl-2-arachidonoyl-sn-glycero-3-phosphorylcholine affects the expression of BCL6 mRNA] (PMID 17655762)
- [Air Pollutants results in increased abundance of the compound] which results in decreased expression of BCL6B mRNA (PMID 38200189)
- [Air Pollutants results in increased abundance of the compound analog] which results in decreased expression of BCL9L mRNA (PMID 38156290)
- [Air Pollutants results in increased abundance of the compound] which results in decreased expression of BCL9L mRNA (PMID 38156290)
- [Air Pollutants results in increased abundance of the compound] which results in increased expression of BCL9L mRNA (PMID 37586242)
- [Air Pollutants results in increased abundance of the compound] which results in decreased expression of BCLAF3 mRNA (PMID 37586242)
- [Vehicle Emissions results in increased abundance of the compound] which results in increased expression of BCOR mRNA (PMID 36877189)
- [Vehicle Emissions results in increased abundance of the compound] which results in increased expression of BCORL1 mRNA (PMID 36877189)
- [Air Pollutants results in increased abundance of the compound] which results in decreased expression of BDH2 mRNA (PMID 37586242)
- [Air Pollutants results in increased abundance of the compound analog] which results in decreased expression of BDKRB2 mRNA (PMID 38156290)
- [Air Pollutants results in increased abundance of the compound] which results in decreased expression of BDKRB2 mRNA (PMID 38156290)
- [Air Pollutants results in increased abundance of the compound analog] which results in decreased expression of BDNF mRNA (PMID 38156290)
- [Air Pollutants results in increased abundance of the compound] which results in decreased expression of BDNF mRNA (PMID 37586242)
- [Vehicle Emissions results in increased abundance of the compound] which results in decreased expression of BDNF mRNA (PMID 38156290)
- 4-phenylbutyric acid inhibits the reaction [the compound results in increased expression of BECN1 protein] (PMID 36700298)
- [Air Pollutants results in increased abundance of the compound] which results in decreased expression of BEND3 mRNA (PMID 37586242)
- [Air Pollutants results in increased abundance of the compound analog] which results in increased expression of BEND6 mRNA (PMID 38156290)
- [Air Pollutants results in increased abundance of the compound] which results in decreased expression of BEND6 mRNA (PMID 37586242)
- [Air Pollutants results in increased abundance of the compound] which results in increased expression of BEND6 mRNA (PMID 38156290)
- [Air Pollutants results in increased abundance of the compound] which results in increased expression of BEND7 mRNA (PMID 38156290)
- [Air Pollutants results in increased abundance of the compound analog] which results in increased expression of BEST1 mRNA (PMID 38156290)
- [Air Pollutants results in increased abundance of the compound] which results in increased expression of BEST1 mRNA (PMID 38156290)
- [Vehicle Emissions results in increased abundance of the compound] which results in increased expression of BEST2 mRNA (PMID 38156290)
- [Air Pollutants results in increased abundance of the compound] which results in decreased expression of BET1 mRNA (PMID 37586242)
- [Air Pollutants results in increased abundance of the compound] which results in decreased expression of BEX1 mRNA (PMID 37586242)
- [[Gasoline co-treated with 1-Butanol] results in increased abundance of [the compound co-treated with Polycyclic Aromatic Hydrocarbons]] which results in decreased expression of BEX1 mRNA (PMID 29432896)
- [[Gasoline co-treated with Ethanol] results in increased abundance of [the compound co-treated with Polycyclic Aromatic Hydrocarbons]] which results in decreased expression of BEX1 mRNA (PMID 29432896)
- [[Gasoline co-treated with isobutyl alcohol] results in increased abundance of [the compound co-treated with Polycyclic Aromatic Hydrocarbons]] which results in decreased expression of BEX1 mRNA (PMID 29432896)
- [Gasoline results in increased abundance of [the compound co-treated with Polycyclic Aromatic Hydrocarbons]] which results in decreased expression of BEX1 mRNA (PMID 29432896)
- [Air Pollutants results in increased abundance of the compound analog] which results in increased expression of BEX2 mRNA (PMID 38156290)
- [Air Pollutants results in increased abundance of the compound] which results in increased expression of BEX2 mRNA (PMID 38156290)
- [Air Pollutants results in increased abundance of the compound] which results in decreased expression of BEX3 mRNA (PMID 37586242, 38200189)
- [Gasoline results in increased abundance of [the compound co-treated with Polycyclic Aromatic Hydrocarbons]] which results in increased expression of BEX3 mRNA (PMID 29432896)
- [Air Pollutants results in increased abundance of the compound] which results in decreased expression of BEX4 mRNA (PMID 37586242)
- [Air Pollutants results in increased abundance of the compound] which results in increased expression of BEX4 mRNA (PMID 38156290)
- [Air Pollutants results in increased abundance of the compound] which results in decreased expression of BFAR mRNA (PMID 37586242)
- [Air Pollutants results in increased abundance of the compound analog] which results in decreased expression of BGN mRNA (PMID 38156290)
- [Air Pollutants results in increased abundance of the compound] which results in decreased expression of BGN mRNA (PMID 38156290)
- [Air Pollutants results in increased abundance of the compound] which results in increased expression of BGN mRNA (PMID 37586242)
- [[Gasoline co-treated with Ethanol] results in increased abundance of [the compound co-treated with Polycyclic Aromatic Hydrocarbons]] which results in decreased expression of BGN mRNA (PMID 29432896)
- [Air Pollutants results in increased abundance of the compound] which results in decreased expression of BHLHA15 mRNA (PMID 38200189)
- [Air Pollutants results in increased abundance of the compound] which results in increased expression of BHLHA15 mRNA (PMID 38156290)
- [Air Pollutants results in increased abundance of the compound] which results in decreased expression of BHLHB9 mRNA (PMID 37586242)
- [Air Pollutants results in increased abundance of the compound] which results in increased expression of BHLHE40 mRNA (PMID 37586242)
- [[Gasoline co-treated with 1-Butanol] results in increased abundance of [the compound co-treated with Polycyclic Aromatic Hydrocarbons]] which results in increased expression of BHLHE40 mRNA (PMID 29432896)
- [[Gasoline co-treated with Ethanol] results in increased abundance of [the compound co-treated with Polycyclic Aromatic Hydrocarbons]] which results in decreased expression of BHLHE40 mRNA (PMID 29432896)
- [[Gasoline co-treated with isobutyl alcohol] results in increased abundance of [the compound co-treated with Polycyclic Aromatic Hydrocarbons]] which results in decreased expression of BHLHE40 mRNA (PMID 29432896)
- [Gasoline results in increased abundance of [the compound co-treated with Polycyclic Aromatic Hydrocarbons]] which results in decreased expression of BHLHE40 mRNA (PMID 29432896)
- [Air Pollutants results in increased abundance of the compound] which results in decreased expression of BHMT mRNA (PMID 37586242)
- [Air Pollutants results in increased abundance of the compound] which results in decreased expression of BICC1 mRNA (PMID 37586242, 38156290)
- [[Gasoline co-treated with 1-Butanol] results in increased abundance of [the compound co-treated with Polycyclic Aromatic Hydrocarbons]] which results in decreased expression of BICC1 mRNA (PMID 29432896)
- [[Gasoline co-treated with Ethanol] results in increased abundance of [the compound co-treated with Polycyclic Aromatic Hydrocarbons]] which results in decreased expression of BICC1 mRNA (PMID 29432896)
- [Gasoline results in increased abundance of [the compound co-treated with Polycyclic Aromatic Hydrocarbons]] which results in decreased expression of BICC1 mRNA (PMID 29432896)
- [Air Pollutants results in increased abundance of the compound] which results in increased expression of BICD1 mRNA (PMID 38156290)
- BICD1 intron SNP results in increased susceptibility to [Air Pollutants results in increased abundance of the compound] (PMID 31846791)
- [Air Pollutants results in increased abundance of the compound analog] which results in decreased expression of BICRA-AS2 mRNA (PMID 38156290)
- [Air Pollutants results in increased abundance of the compound] which results in decreased expression of BICRA-AS2 mRNA (PMID 38156290)
- [Air Pollutants results in increased abundance of the compound] which results in decreased expression of BICRAL mRNA (PMID 37586242)
- 3,7-dimethyl-1-propargylxanthine inhibits the reaction [Polydeoxyribonucleotides inhibits the reaction [the compound results in increased expression of BID protein]] (PMID 32985769)
- Polydeoxyribonucleotides inhibits the reaction [the compound results in increased expression of BID protein] (PMID 32985769)
- [[Gasoline co-treated with 1-Butanol] results in increased abundance of [the compound co-treated with Polycyclic Aromatic Hydrocarbons]] which results in increased expression of BIK mRNA (PMID 29432896)
- [[Gasoline co-treated with Ethanol] results in increased abundance of [the compound co-treated with Polycyclic Aromatic Hydrocarbons]] which results in increased expression of BIK mRNA (PMID 29432896)
- [[Gasoline co-treated with isobutyl alcohol] results in increased abundance of [the compound co-treated with Polycyclic Aromatic Hydrocarbons]] which results in increased expression of BIK mRNA (PMID 29432896)
- [Gasoline results in increased abundance of [the compound co-treated with Polycyclic Aromatic Hydrocarbons]] which results in increased expression of BIK mRNA (PMID 29432896)
- [Air Pollutants results in increased abundance of the compound] which results in decreased expression of BIRC2 mRNA (PMID 37586242)
- 2-methyl-2H-pyrazole-3-carboxylic acid (2-methyl-4-o-tolylazophenyl)amide inhibits the reaction [the compound results in decreased expression of BIRC5 mRNA] (PMID 28655636)
- [Air Pollutants results in increased abundance of the compound] which results in decreased expression of BIRC5 mRNA (PMID 38156290)
- [[Gasoline co-treated with 1-Butanol] results in increased abundance of [the compound co-treated with Polycyclic Aromatic Hydrocarbons]] which results in decreased expression of BIRC5 mRNA (PMID 29432896)
- [Air Pollutants results in increased abundance of the compound] which results in increased expression of BIRC7 mRNA (PMID 37586242)
- [Air Pollutants results in increased abundance of the compound] which results in decreased expression of BKGD mRNA (PMID 37586242)
- [Vehicle Emissions results in increased abundance of the compound] which results in decreased expression of BLCAP mRNA (PMID 36877189)
- [Air Pollutants results in increased abundance of the compound] which results in increased expression of BLK mRNA (PMID 37586242)
- [Air Pollutants results in increased abundance of the compound] which results in decreased expression of BLMH mRNA (PMID 37586242)
- [Air Pollutants results in increased abundance of the compound] which results in decreased expression of BLOC1S2 mRNA (PMID 37586242)
- [Air Pollutants results in increased abundance of the compound] which results in decreased expression of BLOC1S4 mRNA (PMID 37586242)
- [Air Pollutants results in increased abundance of the compound] which results in decreased expression of BLOC1S6 mRNA (PMID 37586242)
- [[Gasoline co-treated with 1-Butanol] results in increased abundance of [the compound co-treated with Polycyclic Aromatic Hydrocarbons]] which results in decreased expression of BLZF1 mRNA (PMID 29432896)
- [Air Pollutants results in increased abundance of the compound analog] which affects the expression of BMF mRNA (PMID 38156290)
- [Air Pollutants results in increased abundance of the compound] which results in decreased expression of BMF mRNA (PMID 38156290)
- [Vehicle Emissions results in increased abundance of the compound] which results in increased expression of BMF mRNA (PMID 38156290)
- [[Gasoline co-treated with 1-Butanol] results in increased abundance of [the compound co-treated with Polycyclic Aromatic Hydrocarbons]] which results in decreased expression of BMI1 mRNA (PMID 29432896)
- [[Gasoline co-treated with Ethanol] results in increased abundance of [the compound co-treated with Polycyclic Aromatic Hydrocarbons]] which results in decreased expression of BMI1 mRNA (PMID 29432896)
- [Air Pollutants results in increased abundance of the compound] which results in decreased expression of BMP1 mRNA (PMID 38156290)
- [Air Pollutants results in increased abundance of the compound] which results in increased expression of BMP3 mRNA (PMID 37586242)
- [Air Pollutants results in increased abundance of the compound analog] which results in decreased expression of BMP4 mRNA (PMID 38156290)
- [Air Pollutants results in increased abundance of the compound] which results in decreased expression of and affects the splicing of BMP4 mRNA (PMID 25863591)
- [Air Pollutants results in increased abundance of the compound] which results in decreased expression of BMP4 mRNA (PMID 38156290)
- [Vehicle Emissions results in increased abundance of the compound] which results in decreased expression of BMP4 mRNA (PMID 38156290)
- [Vehicle Emissions results in increased abundance of the compound] which results in decreased expression of BMPR1B mRNA (PMID 36877189)
- [Air Pollutants results in increased abundance of the compound] which results in increased expression of BMS1P1 mRNA (PMID 37586242)
- [Air Pollutants results in increased abundance of the compound] which results in decreased expression of BMT2 mRNA (PMID 37586242)
- [[Gasoline co-treated with 1-Butanol] results in increased abundance of [the compound co-treated with Polycyclic Aromatic Hydrocarbons]] which results in increased expression of BNC1 mRNA (PMID 29432896)
- [[Gasoline co-treated with Ethanol] results in increased abundance of [the compound co-treated with Polycyclic Aromatic Hydrocarbons]] which results in increased expression of BNC1 mRNA (PMID 29432896)
- [Gasoline results in increased abundance of [the compound co-treated with Polycyclic Aromatic Hydrocarbons]] which results in increased expression of BNC1 mRNA (PMID 29432896)
- [Air Pollutants results in increased abundance of the compound analog] which results in decreased expression of BNC2 mRNA (PMID 38156290)

Compound: Particulate Matter (MeSH D052638)
